# Ataxia, Spinocerebellar
Organism: Homo sapiens
Source: DisGeNet, disease

Members (34):
- AFG3L2, ANO10, ATXN1, ATXN1L, ATXN2, ATXN7, CACNA1A, CACNA1G, CCDC88C, CIC, CWF19L1, ELOVL5, FOXC1, GFI1, GRID2, GRM1, MME, NOP56, PPP2R2B, PRKCG, RBM17, RUBCN, SCYL1, SNX14, SPTBN2, STUB1, SYT14, TDP2, TGM6, TRPC3, TTBK2, UBA5, VWA3B, WWOX